[3H]flunitrazepam
Type: synthetic organic

Targets:
GABAA receptor α1 subunit [GABRA1] (allosteric modulator, positive, non-selective; human)
GABAA receptor α2 subunit [GABRA2] (allosteric modulator, full agonist, non-selective; human)
GABAA receptor α3 subunit [GABRA3] (allosteric modulator, full agonist, non-selective; human)
GABAA receptor α5 subunit [GABRA5] (allosteric modulator, full agonist, non-selective; human)